Relations of Homo sapiens PIPOX in Comparative Toxicogenomics Database, through Pathway Commons
This database curates links between chemicals and genes. Its gene-to-gene pairs are inferred by rule, often only because both genes are linked to the same chemical, so the cited papers may not show a direct effect.

PIPOX controls consumption of pipecolic acid [PMID 9045710, 10642506, 10772957].
PIPOX controls production of 1-piperideine-6-carboxylic acid [PMID 10772957].
PIPOX has its expression controlled by NOG [PMID 27188386].
PIPOX is affected by 17alpha-ethynylestradiol [PMID 18936297]; 17beta-estradiol [PMID 20106945, 23019147, 36828454]; Arsenic [PMID 25304211]; O-methyleugenol [PMID 32234424]; aflatoxin B1 [PMID 19770486, 20106945, 27153756]; all-trans-retinoic acid [PMID 21934132]; belinostat [PMID 26272509, 27188386]; benzo[a]pyrene [PMID 19770486, 27901495, 32234424]; bis(2-ethylhexyl) phthalate [PMID 31163220]; bisphenol A [PMID 23019147, 25181051, 30903817, 36828454]; bisphenol F [PMID 31601247]; carbamazepine [PMID 25979313]; cyclosporin A [PMID 19770486, 20106945, 25562108, 27989131]; divanadium pentaoxide [PMID 17459161]; dorsomorphin [PMID 27188386]; entinostat [PMID 26272509, 27188386]; ethanol [PMID 28986285]; fulvestrant [PMID 31601247]; genistein [PMID 23019147, 26865667]; methylmercury chloride [PMID 28001369]; panobinostat [PMID 26272509, 27188386]; paracetamol [PMID 29067470]; perfluorooctanoic acid [PMID 26879310]; phenobarbital [PMID 35881160]; phenylmercury acetate [PMID 26272509, 27188386].
PIPOX is affected by quercetin [PMID 21632981]; sodium arsenite [PMID 29301061, 29361514]; temozolomide [PMID 31758290]; theophylline [PMID 18951874]; trichostatin A [PMID 24935251]; urethane [PMID 28818685]; valproic acid [PMID 23179753, 24383497, 24935251, 25979313, 26272509, 27188386 and 3 more]; zearalenone [PMID 36828454].